Glucose-6-phosphate isomerase (gene PGI, UniProt P64196, HMDBP13170); also called GPI, Phosphoglucose isomerase, Phosphohexose isomerase, PGI, PHI

Organism: Streptococcus agalactiae 2603V/R
EC: 5.3.1.9
Domains: PGI (PF00342)

Reactions:
Glucose 6-phosphate = Fructose 6-phosphate (experimental data)
Glucose 6-phosphate = beta-D-Glucose 6-phosphate (experimental data; R02739)
Glucose 6-phosphate = Beta-D-Fructose 6-phosphate (experimental data; R02740)
beta-D-Glucose 6-phosphate = Beta-D-Fructose 6-phosphate (experimental data; R03321)

Pathways:
Amino sugar and nucleotide sugar metabolism (map00520); Biosynthesis of secondary metabolites (map01110); Carbon metabolism (map01200); glycolysis; Glycolysis / Gluconeogenesis (map00010); Microbial metabolism in diverse environments (map01120); Pentose phosphate pathway (map00030); Starch and sucrose metabolism (map00500)

Gene Ontology:
Biological process: gluconeogenesis; glycolysis
Cellular component: cytoplasm
Molecular function: glucose-6-phosphate isomerase activity

References:
PMID 12200547